Reaction: NAD(P) (MNXM137) + 4alpha-carboxy-4beta-methyl-5alpha-cholest-8-en-3beta-ol (MNXM726067) + H2O (WATER) = NAD(P)H (MNXM162231) + 4alpha-hydroxyformyl-4beta-methyl-5alpha-cholest-8-en-3beta-ol (MNXM726079) + O2 (MNXM735438)
Not balanced or not checked.
Compounds:
- NAD(P) (MNXM137; metacycM:NAD-P-OR-NOP), C21H25N7O14P2*, charge -1, SMILES [*]O[C@@H]1[C@H](O)[C@@H](COP(=O)([O-])OP(=O)([O-])OC[C@H]2O[C@@H]([N+]3=CC=CC(C(N)=O)=C3)[C@H](O)[C@@H]2O)O[C@H]1N1C=NC2=C(N)N=CN=C21
- 4alpha-carboxy-4beta-methyl-5alpha-cholest-8-en-3beta-ol (MNXM726067; chebi:87047), C29H47O3, charge -1, SMILES CC(C)CCC[C@@H](C)[C@H]1CC[C@H]2C3=C(CC[C@]12C)[C@@]1(C)CC[C@H](O)[C@@](C)(C(=O)[O-])[C@@H]1CC3
- H2O (WATER; mnx:WATER), H2O, charge 0, SMILES [H]O[H]
- NAD(P)H (MNXM162231; metacycM:NADH-P-OR-NOP), C21H26N7O14P2*, charge -2, SMILES [*]O[C@@H]1[C@H](O)[C@@H](COP(=O)([O-])OP(=O)([O-])OC[C@H]2O[C@@H](N3C=CCC(C(N)=O)=C3)[C@H](O)[C@@H]2O)O[C@H]1N1C=NC2=C1N=CN=C2N
- 4alpha-hydroxyformyl-4beta-methyl-5alpha-cholest-8-en-3beta-ol (MNXM726079; chebi:87046), C29H48O2, charge 0, SMILES CC(C)CCC[C@@H](C)[C@H]1CC[C@H]2C3=C(CC[C@]12C)[C@@]1(C)CC[C@H](O)[C@@](C)(C=O)[C@@H]1CC3
- O2 (MNXM735438; chebi:15379), O2, charge 0, SMILES O=O

The same reaction in each source database:
- ModelSEED: O2 + 4alpha-formyl-4beta-methyl-5alpha-cholesta-8-en-3beta-ol + NADH-P-OR-NOP = H2O + 4alpha-carboxy-4beta-methyl-5alpha-cholesta-8-en-3beta-ol + NAD-P-OR-NOP

Names: RXN66-17.c; RXN66-17.e; RXN66-17.r
EC numbers: 1.14.13.72 (Transferred entry: 1.14.18.9)
Source identifiers: ModelSEED rxn26827, ModelSEED rxn26830, ModelSEED rxn26833
MetaNetX MNXR177909
